# 2,3-diketo-5-methylthiopentyl-1-phosphate enolase
KEGG ortholog K08965
Symbol: mtnW
EC: 5.3.2.5

## Reactions catalysed
- 2,3-Diketo-5-methylthiopentyl-1-phosphate <=> 2-Hydroxy-3-keto-5-methylthiopentenyl-1-phosphate (R07393)

## Pathways
- Cysteine and methionine metabolism (map00270)
- Metabolic pathways (map01100)

## Modules
- Methionine salvage pathway (M00034)

## Functional classification
- Enzymes > 5. Isomerases > 5.3  Intramolecular oxidoreductases > 5.3.2  Interconverting keto- and enol-groups > 5.3.2.5  2,3-diketo-5-methylthiopentyl-1-phosphate enolase

## Genes in model organisms
- Bacillus subtilis subsp. subtilis 168: mtnW

## Cross-references
- COG: COG1850
- GO: 0043715

## References
- Ashida H et al. A functional link between RuBisCO-like protein of Bacillus and photosynthetic RuBisCO. Science 302:286-90 (2003) doi:10.1126/science.1086997
